# CEP250
Type: protein
Organism: Homo sapiens
Identifier: Q9BV73
Protein name: Centrosome-associated protein CEP250

Curated causal relations that act on it:
LRRC45 (Leucine-rich repeat-containing protein 45) up-regulates the activity of CEP250 by binding.
  Evidence (PMID 24035387; Homo sapiens, HeLa cell): Here, we show that LRRC45 is a centrosome linker that localizes at the proximal ends of the centrioles and forms fiber-like structures between them. Depletion of LRRC45 results in centrosome splitting during interphase. LRRC45 interacts with C-Nap1 and rootletin

PCM1 (Pericentriolar material 1 protein) up-regulates CEP250 by relocalization.
  Evidence (PMID 15659651; Homo sapiens): Recruitment of nek2 and c-nap1 to the centrosome is dependent on pcm-1

NEK2 (Serine/threonine-protein kinase Nek2) down-regulates CEP250 by phosphorylation at Ser2392 (AGLHHSLsHSLLAVA), Ser2394 (LHHSLSHsLLAVAQA).
  Evidence (PMID 24695856; Homo sapiens): Our data support a model in which centrosome disjunction is triggered by the hyperphosphorylation of c-nap1, a major linker component. This occurs in response to a shift in the balance of activities of the nek2?_Pp1 bi-stable switch. C-nap1 hyperphosphorylation triggers the loss of both oligomerization and, crucially, interaction with the core centriole proximal-end protein, cep135. All three of these sites were identified in our in vivo analysis but only two (s2234 and s2394) were identified as nek2 phosphorylation sites in vitro.
  Evidence (PMID 24695856; Homo sapiens): C-nap1 hyperphosphorylation triggers the loss of both oligomerization and, crucially, interaction with the core centriole proximal-end protein, cep135. All three of these sites were identified in our in vivo analysis but only two (s2234 and s2394) were identified as nek2 phosphorylation sites in vitro.

SIK2 (Serine/threonine-protein kinase SIK2) down-regulates CEP250 by phosphorylation at Ser2392 (AGLHHSLsHSLLAVA).
  Evidence (PMID 20708153; Homo sapiens): Here, we show that the salt inducible kinase 2 (sik2) localizes at the centrosome, plays a key role in the initiation of mitosis, and regulates the localization of the centrosome linker protein, c-nap1, through s2392 phosphorylation

SCYL1 (N-terminal kinase-like protein) down-regulates the activity of CEP250 by relocalization.
  Evidence (PMID 24769208; Homo sapiens, HeLa cell): Moreover, TEIF closely co-localized with C-NAP1 at the proximal ends of centrioles, and centriolar loading of TEIF stimulated by EGF/Akt could displace C-NAP1, resulting in centrosome splitting.

SIK2 (Serine/threonine-protein kinase SIK2) acts, with unknown effect, on CEP250 by phosphorylation at Ser2394 (LHHSLSHsLLAVAQA).
  Evidence (PMID 20708153; Homo sapiens): Remarkably, lc-ms confirmed that the predominant serine phosphorylation site of the recombinant carboxy-terminal domain of c-nap1 is s2392 at the predicted consensus phosphorylation sequence and to a lesser extent s2394.